Curated chemical-gene interactions, Comparative Toxicogenomics Database
Organism: Mus musculus

Interactions in context:
- MBD4 protein affects the susceptibility to the compound (PMID 16885370)
- TYMS protein affects the uptake of the compound (PMID 15001691)

Compound: Idoxuridine (MeSH D007065)
